Automatic matches of the figure's words to Homo sapiens gene names (unchecked): TNF, 100187907, MAFK, FOS, DUSP5, DUSP6, DUSP10, APP

Paper: PMC11864756
Pathway figure: Analyses of differentially expressed genes that were enriched at different timepoints
